Reaction: AH2 (MNXM1105763) + 2-hydroxypyridine (MNXM4092) + O2 (MNXM735438) = A (MNXM35) + 2,5-dihydroxypyridine (MNXM888) + H2O (WATER)
Not balanced or not checked.
Compounds:
- AH2 (MNXM1105763; chebi:17499), H4*, charge 0, SMILES [H][*]([H])([H])[H]
- 2-hydroxypyridine (MNXM4092; chebi:16540), C5H5NO, charge 0, SMILES OC1=CC=CC=N1
- O2 (MNXM735438; chebi:15379), O2, charge 0, SMILES O=O
- A (MNXM35; chebi:13193), H4*, charge 0, SMILES [H][*]([H])([H])[H]
- 2,5-dihydroxypyridine (MNXM888; chebi:16364), C5H5NO2, charge 0, SMILES OC1=CC=C(O)N=C1
- H2O (WATER; mnx:WATER), H2O, charge 0, SMILES [H]O[H]

The same reaction in each source database:
- Rhea: 2-hydroxypyridine + AH2 + O2 = 2,5-dihydroxypyridine + A + H2O

Names: 2-hydroxypyridine 5-monooxygenase
EC numbers: 1.14.99.26 (2-hydroxypyridine 5-monooxygenase)
Source identifiers: Rhea 16973
MetaNetX MNXR189406
